Organism: Homo sapiens
Source: Vesiclepedia, vesicle

Members (313):
1. ABHD12, ACLY, ACTA2, ACTB, ACTBL2, ACTN1, ACTN4, ACTR1A, AK2, AK3, ALB, ALDOA, AMY1A, AMY1B, AMY1C, ANXA1, ANXA11, ANXA2, ANXA3, ANXA4, ANXA5, ANXA6, AP2B1, APMAP, APRT, ARF1, ARF5, ARHGDIA, ARL6IP5, ASAH1, ATP1A1, ATP2B1, ATP5F1A, ATP5F1B, ATP5F1C, ATP5MG, ATP5PB, ATP5PD, ATP5PO, ATP6V0A1, ATP6V1B1, ATP6V1B2, ATXN2, BAX, BCL2L13, BSG, C1QBP, CACYBP, CALM1, CALM2
2. CALM3, CALR, CALU, CANX, CAPNS1, CCT2, CCT7, CD44, CD63, CD81, CD9, CKAP4, CLTC, CRYAB, CS, CTSB, CTSD, CYB5B, DARS1, DES, ECHS1, EEF1A1, EEF2, EFTUD2, ELOVL1, EMC1, ENO1, ERLIN2, ERO1A, ERP29, ESYT1, ETFA, EZR, FARSA, FLNC, FLOT2, GANAB, GAPDH, GGH, GLG1, GNS, GPD2, GPNMB, GPR143, GSTP1, H1-2, H2AC1, H2AC4, H2AC7, H2BC3
3. H2BC5, H4C4, HADH, HADHA, HEXA, HEXB, HIBADH, HK1, HNRNPCL1, HNRNPK, HSD17B10, HSD17B4, HSP90AA1, HSP90B1, HSPA9, HSPB1, HSPD1, HSPE1, HYOU1, IGF2R, IKBIP, IQGAP1, ISOC2, ITGA3, ITGA6, ITGAV, ITGB1, ITGB5, KDELR1, KRT1, KRT10, KRT13, KRT18, KRT2, KRT31, KRT34, KRT7, KRT72, KRT8, KRT85, KRT9, KTN1, LAMP1, LAMP2, LDHA, LDHAL6B, LETM1, LMAN2, LMNA, LRRN4
4. M6PR, MACROH2A1, MATR3, MFGE8, MFSD10, MGST1, MGST3, MLEC, MME, MMP14, MMP2, MRAS, MRPS26, MT-CO2, MT-ND4, MVP, MYDGF, MYH11, MYH9, MYL12A, MYL6, MYL6B, MYL9, MYO1C, MYOF, NAP1L1, NCL, NDUFA11, NDUFA4, NDUFB7, NDUFS1, NDUFS3, NDUFS7, NIPSNAP2, NLN, NOMO1, NPC1, NPM1, NQO1, P3H1, P3H3, P4HA1, P4HB, PBXIP1, PDHB, PDIA3, PDIA6, PEBP1, PGAM1, PGK1
5. PGRMC1, PHB2, PI4K2A, PIGS, PITPNA, PKM, PLPP1, PLXNB2, POFUT2, POLR2E, POTEE, PPIB, PPP1R7, PRDX3, PRDX5, PRPH, PRXL2A, PSMB4, PSMB5, PSMC4, PSMD14, PSMD2, PTGS2, PYGB, RAB11B, RAB14, RAB18, RAB1A, RAB2A, RAB5C, RAB6A, RAB7A, RAP1A, RBM3, RBMX, RCN2, RER1, RPL11, RPL23, RPL23A, RPL6, RPLP2, RPN1, RPN2, RPS13, RPS17, RPS18, RPS19, RPS24, RPS3A
6. RPSA, RTN4, SCARB2, SDCBP, SDHB, SEC11C, SEC22B, SEC61A1, SEPTIN2, SERPINH1, SET, SFXN1, SHMT2, SLC25A1, SLC25A13, SLC25A24, SLC25A3, SLC25A4, SLC25A6, SLC2A1, SLC3A2, SPARC, SPR, SPTAN1, SPTBN1, SSBP1, SSR3, SSR4, STOM, STOML2, STT3A, SUMF2, SURF4, SYNCRIP, TCP1, TFRC, TIMM17B, TKT, TMED10, TMED4, TMED9, TMEM109, TMEM14C, TMEM43, TMX3, TOMM40, TOR1A, TRAM1, TUBA1A, TUBA1B
7. TUBB2A, TUBB3, TXNDC5, TXNRD1, UGGT1, UQCRC2, VDAC1, VDAC2, VDAC3, VIM, YWHAG, YWHAZ, ZMPSTE24

Category: Membrane blebs